sodium iodoacetate (cpd30661) in ModelSEED biochemistry

Formed in:
- sodium iodoacetate [inside] <=> sodium iodoacetate [outside] (rxn39128)